Data on one enzyme class from the literature (BRENDA) (part 3 of 11)
Reaction: alpha,alpha-trehalose + H2O = beta-D-glucose + alpha-D-glucose

Substrates and products (continued):
- trehalose + H2O -> D-glucose; further papers [Sasai-Takedatsu 1996, Repoila 1991, Mittenbuehler 1991, Alizadeh 1996, De Almeida 1999, Horlacher 1996, Nakano 1994, Herzog 1990, Gibson 2007, Jules 2008, Lee 2007, Basu 2008, Frison 2007, Panni 2008, Jorge 2008, Huang 2006, Vicente-Soler 2007, Pedreno 2007, Wolska-Mitaszko 2007, Ocon 2007]
- trehalose + H2O -> D-glucose (absolute specificity); Saccharomyces cerevisiae, Dictyostelium discoideum, Rhynchosciara americana, Rattus norvegicus, Mycothermus thermophilus, Trichocladium griseum [Dellamora-Ortiz 1986, Killick 1983, Terra 1978, Sasajima 1975, Kadowaki 1996a, Zimmermann 1990]
- trehalose + H2O -> D-glucose (high specificity for trehalose); Rhodothermus marinus, Metarhizium anisopliae [Jorge 2007, Liu 2007]
- trehalose + H2O -> D-glucose (highly specific for trehalose); Metarhizium anisopliae [Zhao 2006]

Metals and ions:
- Mg2+ can not be replaced by Ca2+, Mn2+ or Zn2+; Mycolicibacterium smegmatis [Carroll 2007]
- Zn2+, Ca2+, Mg2+, Fe3+, EDTA, and 4-chloromercuribenzoate have different effects on alkaline trehalase and acid trehalases; Ascaris suum [Dmitryjuk 2005]
- cytoplasmic enzyme has no metal dependency; Escherichia coli [Horlacher 1996]
- not activated by Ca2+; Schizosaccharomyces pombe [Vicente-Soler 2007]
- the activity is independent of divalent cations; Candida albicans [Maicas 2016]
- BaCl2 (1 mM, 1.1fold activation); Trichocladium griseum [Cardello 1994]
- Ca2+ (2.5-5.0 mM CaCl2, slight stimulation); Rattus norvegicus [Nakano 1977]
- Ca2+ (5 mM, 2.5fold stimulation, both isoforms); Mycothermus thermophilus [Kadowaki 1996b]
- Ca2+ (C-trehalase is absolutely dependent on Ca2+ or Mn2+. 4fold activation of C-trehalase at 2.5 mM CaCl2); Saccharomyces cerevisiae [Londesborough 1984]
- Ca2+ (D97 and D108 in the conserved putative Ca2+-binding motif of Ntp1p appear to be responsible for this interaction. Strains expressing Ntp1p variants that are unable to bind Ca2+ partially resemble those devoid of the ntp1+ gene in terms of trehalose hyperaccumulation); Schizosaccharomyces pombe [Franco 2003]
- Ca2+ (absolutely required); Neurospora crassa [de Almeida 2009]
- Ca2+ (activates); Mycothermus thermophilus, Trichocladium griseum, Thermochaetoides thermophila, Saccharomyces cerevisiae [Kadowaki 1996a, Zimmermann 1990, Lucio-Eterovic 2005a, Maicas 2016]
- Ca2+ (activates, dependent on pH); [Humicola] grisea var. thermoidea [Lucio-Eterovic 2005a]
- Ca2+ (required); Nakaseomyces glabratus [Van Ende 2021]
- Ca2+ (required for activity); Aspergillus nidulans, Neurospora crassa, Saccharomyces cerevisiae [Sakaguchi 2020]
- Ca2+ (required for activity, Ca2+ binding within EF-hand-like motifs); Saccharomyces cerevisiae [Sakaguchi 2020]
- Ca2+ (stimulates); Thermochaetoides thermophila, Medicago sativa [De Almeida 1999, Wolska-Mitaszko 2005]
- Ca2+ (weak stimulation); Candida albicans [Sanchez-Fresneda 2009]
- CaCl2 (10 mM, activates 1.2fold); Ascaris suum [Dmitryjuk 2003]
- CaCl2 (5 mM, 2.9fold activation); Trichocladium griseum [Cardello 1994]
- Co2+ (122% activity at 20 mM); Cicer arietinum [Kord 2013]
- Co2+ (activates); Trichocladium griseum [Zimmermann 1990]
- Co2+ (activates the acid trehalase); Phaseolus vulgaris [Garcia 2005]
- Co2+ (slight stimulation); Mycothermus thermophilus [Kadowaki 1996a]
- Co2+ (stimulates); Thermochaetoides thermophila [De Almeida 1999]
- CoCl2 (1 mM, 1.7fold activation); Trichocladium griseum [Cardello 1994]
- gentiobiose (activates the neutral trehalase); Mycothermus thermophilus, [Humicola] grisea var. thermoidea [Lucio-Eterovic 2005a]
- iodoacetate (10 mM, activates 1.3fold); Ascaris suum [Dmitryjuk 2003]
- K+ (30% activation by 100 mM KCl, V-trehalase); Saccharomyces cerevisiae [Londesborough 1984]
- K+ (activates the acid trehalase); Phaseolus vulgaris [Garcia 2005]
- K+ (optimal stimulation from 100-200 mM); Halorhodospira halochloris [Herzog 1990]
- KNO3 (10 mM, activates 2.2fold); Ascaris suum [Dmitryjuk 2003]
- Li+ (activates the acid trehalase); Phaseolus vulgaris [Garcia 2005]
- Mg2+ (133% activity at 20 mM); Cicer arietinum [Kord 2013]
- Mg2+ (2.5-5.0 mM MgCl2, slight stimulation); Rattus norvegicus [Nakano 1977]
- Mg2+ (absolutely required for activity, optimum activity occurring at concentrations of 3.5-4 mM); Mycolicibacterium smegmatis [Carroll 2007]
- Mg2+ (activates the acid trehalase by about 30%); Phaseolus vulgaris [Garcia 2005]
- Mg2+ (required); Mycolicibacterium smegmatis [Sakaguchi 2020]
- MgCl2 (10 mM, 1.2fold activation); Trichocladium griseum [Cardello 1994]
- MgCl2 (10 mM, activates 2.4fold); Ascaris suum [Dmitryjuk 2003]
- Mn2+ (210% activity at 20 mM); Cicer arietinum [Kord 2013]
- Mn2+ (30% activation by 20-300 mM neutral salts such as KCl, NaNO3 and MnCl2, V-trehalase. C-trehalase is absolutely dependent on Ca2+ or Mn2+. 2fold activation of C-trehalase by MnCl2); Saccharomyces cerevisiae [Londesborough 1984]
- Mn2+ (5 mM, 3fold stimulation, both isoforms); Mycothermus thermophilus [Kadowaki 1996b]
- Mn2+ (activates); Mycothermus thermophilus, Trichocladium griseum, Thermochaetoides thermophila, [Humicola] grisea var. thermoidea, Saccharomyces cerevisiae [Kadowaki 1996a, Zimmermann 1990, Lucio-Eterovic 2005a, Maicas 2016]
- Mn2+ (activates the acid trehalase by about 30%); Phaseolus vulgaris [Garcia 2005]
- Mn2+ (activates, required); Spodoptera frugiperda [Silva 2004]
- Mn2+ (stimulates); Thermochaetoides thermophila [De Almeida 1999]
- Mn2+ (weak stimulation); Candida albicans [Sanchez-Fresneda 2009]
- MnCl2 (7.5 mM, 4.2fold activation); Trichocladium griseum [Cardello 1994]
- Na+ (30% activation by 20-300 mM neutral salts such as KCl, NaNO3 and MnCl2, V-trehalase); Saccharomyces cerevisiae [Londesborough 1984]
- Na+ (activates the acid trehalase by about 30%); Phaseolus vulgaris [Garcia 2005]
- Na+ (optimal stimulation from 100-200 mM); Halorhodospira halochloris [Herzog 1990]
- Na+ (the glycoprotein enzyme forms show lower activation than the nonglycoprotein forms); Oryctolagus cuniculus [Nakano 1985]
- NaCl (10 mM, activates 1.4fold); Ascaris suum [Dmitryjuk 2003]
- NaCl (activating at 0.5 mM); Candida albicans [Pedreno 2007]
- NaCl (activity is increased by the presence of NaCl, showing the highest activity (136 %) at 1 M NaCl); Zunongwangia sp. [Cheng 2016]
- NH4+ (optimal stimulation from 100-200 mM); Halorhodospira halochloris [Herzog 1990]
- Ni2+ (122% activity at 20 mM); Cicer arietinum [Kord 2013]
- phloretin (activates the neutral trehalase in presence of 5 mM trehalose); Mycothermus thermophilus, [Humicola] grisea var. thermoidea [Lucio-Eterovic 2005a]
- phosphate (required); Mycolicibacterium smegmatis [Sakaguchi 2020]
- Zn2+ (2.5-5.0 mM ZnCl2, slight stimulation); Rattus norvegicus [Nakano 1977]

Activators (+):
- activation by cAMP-dependent protein kinase; Rhodotorula mucilaginosa [Mansure 1992]
- enzyme Ntc1 activation by cAMP-dependent phosphorylation; Candida albicans [Sakaguchi 2020]
- the cryptic enzyme form is completely activated at protein concentrations higher than 60 mg/ml; Saccharomyces cerevisiae [Van Solingen 1975]
- 3',5'-cAMP (activation is dependent on presence of ATP and a divalent cation such as Mg2+, Mn2+ or Co2+); Saccharomyces cerevisiae [Van Solingen 1975]
- ADP (1 mM, activation to 139% of control); Zunongwangia sp. [Cheng 2016]
- alpha,alpha-trehalose (the enzymatic activity increases with increasing concentrations of alpha,alpha-trehalose in the incubations up to about 50 mM); Mycolicibacterium smegmatis [Carroll 2007]
- AMP (10 mM, in presence of CaCl2, 18% residual activity for extracellular isoform, 12% residual activity, intracellular isoform. No activation in absence of Ca2+); Mycothermus thermophilus [Kadowaki 1996b]
- amygdalin (induces the enzyme in different organs, e.g. Malphigian tubules, midgut, fat body, hemolymph, and body wall, when feeded to larvae); Spodoptera frugiperda [Silva 2006]
- arsenate; Mycolicibacterium smegmatis [Carroll 2007]
- ATP (1 mM, activation to 156% of control); Zunongwangia sp. [Cheng 2016]
- Ba2+ (10 mM, activation to 112% of control); Zunongwangia sp. [Cheng 2016]
- betaine (activates); Halorhodospira halochloris [Herzog 1990]
- Ca2+ (at pH 4.5, the enzyme is neither activated by calcium nor inhibited by EDTA or ATP. At pH 6.5, the enzyme is activated by calcium and inhibited by ATP); Mycothermus thermophilus, Trichocladium griseum [Lucio-Eterovic 2005b]
- esculin (induces the enzyme in different organs, e.g. Malphigian tubules, midgut, fat body, hemolymph, and body wall, when feeded to larvae); Spodoptera frugiperda [Silva 2006]
- MgATP2- (C-trehalase can be activated by MgATP2- in presence of cAMP); Saccharomyces cerevisiae [Londesborough 1984]
- Ni2+ (10 mM, activation to 113% of control); Zunongwangia sp. [Cheng 2016]
- phosphate; Mycolicibacterium smegmatis [Carroll 2007]
- phosphate (activates); Halorhodospira halochloris [Herzog 1990]

Inhibitors (-):
- 40 mM sodium fluoride and trehazolin have no inhibitory effect; Mycolicibacterium smegmatis [Carroll 2007]
- Ca2+ has no significant inhibitory effect at 5 mM; Rhodothermus marinus [Jorge 2007]
- EDTA, polyaminopropyl biguanide, tetranitromethane, N-bromosuccinamide, gentiobiose (glucose-beta-1,6-glucose), methyl alpha-D-glucoside, 1,10-phenanthroline, and Tris (pH 6.0) do not inhibit the trehalase; Tenebrio molitor [Gomez 2013]
- inhibitory potency of plant-derived inhibitors in different tissues on soluble and membranous enzymes, overview, mechanism of insect tocircumvent trehalase inhibition caused by glucosides, overview; Diatraea saccharalis, Musca domestica, Spodoptera frugiperda, Tenebrio molitor [Silva 2006]
- insensitive to ATP, cyclic AMP or divalent cations; Candida albicans [Sanchez-Fresneda 2009]
- no inhibition by 1,10-phenanthroline at 2 mM, and by gentiobiose; Spodoptera frugiperda [Silva 2004]
- not inhibited by 1,3-bis((2R,3R,4R,5S)-3,4,5-trihydroxy-2-(hydroxymethyl)piperidin-1-yl)propane-1,3-dione; Sus scrofa [Cipolla 2014]
- not inhibited by ATP, acetate and EDTA; Schizosaccharomyces pombe [Vicente-Soler 2007]
- reaction product D-glucose suppresses enzyme expression; Candida albicans [Pedreno 2004]
- sodium arsenate (45 mM), carbonyl cyanide m-chlorophenylhydrazone (0.14 mM), and sodium fluoride (28 mM) do not inhibit the activity; Rhodothermus marinus [Jorge 2008]
- the enzyme activity is reduced under water-stress; Nostoc punctiforme [Yoshida 2009]
- (1R,2R,3R,6S,7S,7aS)-3-(hydroxymethyl)-6-[[(2S,3R,4S,5S,6R)-3,4,5-trihydroxy-6-(hydroxymethyl)tetrahydro-2H-pyran-2-yl]oxy]hexahydro-1H-pyrrolizine-1,2,7-triol (casuarine-6-O-alpha-D-glucoside, active against trehalases derived from insects, bacteria and eukaryotes); Chironomus riparius, Escherichia coli, Sus scrofa [Cardona 2010]
- (2R,3R,4R)-3,4-dihydroxy-2-(hydroxymethyl)pyrrolidine; Chironomus riparius, Sus scrofa [Forcella 2010]
- (2R,3R,4R,5R)-3,4-dihydroxy-2-(hydroxymethyl)-5-methylpyrrolidine; Chironomus riparius, Sus scrofa [Forcella 2010]
- (2R,3R,4S,5R,6R)-2-[[(1R,2R,5R,6R,7R,7aR)-6,7-dihydroxy-1,5-bis(hydroxymethyl)hexahydro-1H-pyrrolizin-2-yl]oxy]-6-(hydroxymethyl)tetrahydro-2H-pyran-3,4,5-triol (7-homocasuarine-6-O-alpha-D-glucoside, active against trehalases derived from insects, bacteria and eukaryotes); Chironomus riparius, Escherichia coli, Sus scrofa [Cardona 2010]
- (2S,3R,4S,5S,6R)-2-[[(2R,5R,6R,7R,7aR)-6,7-dihydroxy-5-(hydroxymethyl)hexahydro-1H-pyrrolizin-2-yl]oxy]-6-(hydroxymethyl)tetrahydro-2H-pyran-3,4,5-triol (7-deoxycasuarine-6-O-alpha-D-glucoside, active against trehalases derived from insects, bacteria and eukaryotes); Chironomus riparius, Escherichia coli, Sus scrofa [Cardona 2010]
- 1,10-phenanthroline (inhibits the acid trehalase, inhibits the neutral trehalase in presence of 5 mM trehalose); Mycothermus thermophilus [Lucio-Eterovic 2005a]
- 1,10-phenanthroline (inhibits the neutral trehalase in presence of 5 mM trehalose); [Humicola] grisea var. thermoidea [Lucio-Eterovic 2005a]
- 1,2-bis((2R,3R,4R,5S)-3,4,5-trihydroxy-2-(hydroxymethyl)piperidin-1-yl)ethane-1,2-dione (micromolar inhibitor); Chironomus riparius, Sus scrofa [Cipolla 2014]
- 1,3-bis((2R,3R,4R,5S)-3,4,5-trihydroxy-2-(hydroxymethyl)piperidin-1-yl)propane-1,3-dione (micromolar inhibitor); Chironomus riparius [Cipolla 2014]
- 1,4-bis((2R,3R,4R,5S)-3,4,5-trihydroxy-2-(hydroxymethyl)piperidin-1-yl)butane-1,4-dione (micromolar inhibitor); Chironomus riparius, Sus scrofa [Cipolla 2014]
- 1-deoxynojirimycin; Chironomus riparius, Sus scrofa [Cipolla 2014]
- 1-thiatrehazolin; Escherichia coli [Gibson 2007]
- 7-deoxycasuarine; Chironomus riparius, Sus scrofa [Forcella 2010]
- 7-homocasuarine; Chironomus riparius, Sus scrofa [Forcella 2010]
- acetate; Saccharomyces cerevisiae [Biswas 1996]
- acetate (strong inhibition by acetic acid/acetate buffer, V-trehalase); Saccharomyces cerevisiae [Londesborough 1984]
- ADP; Mycothermus thermophilus [Kadowaki 1996a]
- ADP (1 mM, 53% inhibition); Thermochaetoides thermophila [De Almeida 1999]
- ADP (10 mM, 16% residual activity, extracellular isoform, 12% residual activity, intracellular isoform. In presence of CaCl2, 18% residual activity for extracellular isoform, 12% residual activity, intracellular isoform, respectively); Mycothermus thermophilus [Kadowaki 1996b]
- ADP (10 mM, 51% inhibition); Trichocladium griseum [Cardello 1994]
- ADP (5 mM, 23% loss of activity); Zunongwangia sp. [Cheng 2016]
- ADP (Ca2+ abolishes inhibitory effect); Trichocladium griseum [Zimmermann 1990]
- Ag+; Neurospora crassa [de Almeida 2009]
- Al3+; Neurospora crassa [de Almeida 2009]
- Al3+ (1 mM AlCl3, complete inhibition); Mycothermus thermophilus [Kadowaki 1996a]
- Al3+ (1 mM, complete inhibition); Thermochaetoides thermophila [De Almeida 1999]
- Al3+ (1 mM, no residual activity, both isoforms); Mycothermus thermophilus [Kadowaki 1996b]
- AlCl3 (1 mM, complete inhibition); Trichocladium griseum [Cardello 1994]
- AMP (10 mM, 5% inhibition); Trichocladium griseum [Cardello 1994]
- AMP (50% inhibition at 20 mM); Mycolicibacterium smegmatis [Carroll 2007]
- AMP (Ca2+ abolishes inhibitory effect); Trichocladium griseum [Zimmermann 1990]
- amygdalin; Diatraea saccharalis, Musca domestica, Spodoptera frugiperda, Tenebrio molitor [Silva 2006]
- amygdalin (competitive inhibition); Spodoptera frugiperda [Silva 2004]
- amygdalin (i.e. glucose-beta-1,6-glucose-beta-mandelonitrile, linear competitive inhibitor); Tenebrio molitor [Gomez 2013]
- ATP; Mycothermus thermophilus, Trichocladium griseum, [Humicola] grisea var. thermoidea, Thermochaetoides thermophila, Neurospora crassa [Kadowaki 1996a, Zimmermann 1990, Lucio-Eterovic 2005a, de Almeida 2009]
- ATP (1 mM, 80% inhibition); Thermochaetoides thermophila [De Almeida 1999]
- ATP (10 mM, 12% residual activity, extracellular isoform, 6% residual activity, intracellular isoform. In presence of CaCl2, 2% residual activity for extracellular isoform, 10% residual activity, intracellular isoform); Mycothermus thermophilus [Kadowaki 1996b]
- ATP (10 mM, 67% inhibition); Trichocladium griseum [Cardello 1994]
- ATP (10% residual activity at 20 mM); Cicer arietinum [Kord 2013]
- ATP (5 mM, 21% loss of activity); Zunongwangia sp. [Cheng 2016]
- ATP (90% inhibition at 20 mM); Mycolicibacterium smegmatis [Carroll 2007]
- ATP (at pH 4.5, the enzyme is neither activated by calcium nor inhibited by EDTA or ATP. At pH 6.5, the enzyme is activated by calcium and inhibited by ATP); Mycothermus thermophilus, Trichocladium griseum [Lucio-Eterovic 2005b]
- ATP (strong); Candida albicans [Sanchez-Fresneda 2009]
- ATP (trehalase of dormant spores is strongly inhibited by 0.5 mM ATP. Trehalase from germinating spores is not inhibited by ATP up to much higher ATP concentrations); Komagataella pastoris [Thevelein 1982]
- barium ion (1 mM, complete inhibition); Thermochaetoides thermophila [De Almeida 1999]
- Borate (16% residual activity at 20 mM); Cicer arietinum [Kord 2013]
- Ca2+ (1.0 mM CaCl2, 9% loss of activity); Dictyostelium discoideum [Killick 1983]
- Ca2+ (67% residual activity at 20 mM); Cicer arietinum [Kord 2013]
- CaCl2 (over 90% inhibition at 10 mM); Nostoc punctiforme [Yoshida 2009]
- castanospermine; Chironomus riparius [Forcella 2010]
- castanospermine (50% inhibition at 0.5 mg/ml); Mycolicibacterium smegmatis [Carroll 2007]
- castanospermine (effective competitive inhibitor of trehalase, completely inhibited by 0.001 mM); Helicoverpa armigera [Ai 2018b]
- castanospermine (potent, reversible, competitive); Dictyostelium discoideum [Temesvari 1997]
- castanospermine effective competitive inhibitor of trehalase, completely inhibited by 0.001 mM; Helicoverpa armigera [Ai 2018a]
- casuarine; Chironomus riparius [Forcella 2010]
- casuarine-6-O-alpha-D-glucoside; Chironomus riparius, Sus scrofa [Cipolla 2014]
- cellobiose (10 mM, 54% inhibition. Inhibitory effect is abolished by Ca2+); Trichocladium griseum [Cardello 1994]
- cellobiose (10 mM, 60% inhibition); Rattus norvegicus [Sasajima 1975]
- Citric acid (36.16% residual activity at 5 mM); Cyberlindnera jadinii [Lahiri 2012]
- Co2+; Neurospora crassa [de Almeida 2009]
- Co2+ (5 mM, 58% loss of activity); Zunongwangia sp. [Cheng 2016]
- Co2+ (71% inhibition at 5 mM); Rhodothermus marinus [Jorge 2007]
- Cu2+; Neurospora crassa [de Almeida 2009]
- Cu2+ (1 mM CuSO4, complete inhibition of extracellular enzyme, 47% inhibition of intracellular enzyme); Mycothermus thermophilus [Kadowaki 1996a]
- Cu2+ (1 mM, complete inhibition); Thermochaetoides thermophila [De Almeida 1999]
- Cu2+ (1.0 mM CuSO4, 13% loss of activity); Dictyostelium discoideum [Killick 1983]
- Cu2+ (14% residual activity at 20 mM); Cicer arietinum [Kord 2013]
- Cu2+ (5 mM, 96% loss of activity); Zunongwangia sp. [Cheng 2016]
- Cu2+ (weak inhibition); Lobosphaera sp. [Nakano 1994]
- CuCl2 (20 mM, 20% residual activity); Beauveria bassiana [Liu 2011]
- CuSO4 (1 mM, 80% loss of activity); Trichocladium griseum [Cardello 1994]
- D-glucose (competitive inhibitor); Rhodothermus marinus [Jorge 2007]
- D-glucose (isoform Atc1p is subject to glucose repression, but exhaustion of glucose itself does not increase the activity); Candida albicans [Sanchez-Fresneda 2009]
- deoxynojirimycin (inhibition according to a ligand exclusion model); Chironomus riparius [Forcella 2010]
- diethyldicarbonate (the compound modifies a His residue that results in a less active enzyme. After 40 min with 40 mM diethylpyrocarbonate at 30°C pH 6.0, trehalase activity decreases to about 50% of the initial activity); Tenebrio molitor [Gomez 2013]
- diphosphate (more than 50% inhibition at 8 mM and complete inhibition at 16 mM); Mycolicibacterium smegmatis [Carroll 2007]
- EDTA; Saccharomyces cerevisiae, [Humicola] grisea var. thermoidea, Mycothermus thermophilus, Thermochaetoides thermophila [Yarar 2000, Lucio-Eterovic 2005a]
- EDTA (1 mM, 29% loss of activity); Zunongwangia sp. [Cheng 2016]
- EDTA (1 mM, 30% inhibition of extracellular enzyme, 54% inhibition of intracellular enzyme); Mycothermus thermophilus [Kadowaki 1996a]
- EDTA (1 mM, 55% inhibition); Thermochaetoides thermophila [De Almeida 1999]
- EDTA (1 mM, 70% residual activity for extracellular isoform, 46% residual activity, intracellular isoform); Mycothermus thermophilus [Kadowaki 1996b]
- EDTA (1 mM, C-trehalase, complete inhibition); Saccharomyces cerevisiae [Londesborough 1984]
- EDTA (10 mM, 28% inhibition); Ascaris suum [Dmitryjuk 2003]
- EDTA (16% residual activity at 20 mM); Cicer arietinum [Kord 2013]
- EDTA (18.18% residual activity at 5 mM); Cyberlindnera jadinii [Lahiri 2012]
- EDTA (20 mM, 50% residual activity); Beauveria bassiana [Liu 2011]
- EDTA (at pH 4.5, the enzyme is neither activated by calcium nor inhibited by EDTA or ATP. At pH 6.5, the enzyme is activated by calcium and inhibited by ATP); Mycothermus thermophilus, Trichocladium griseum [Lucio-Eterovic 2005b]
- EDTA (inhibits the acid trehalase by 70%); Phaseolus vulgaris [Garcia 2005]
- EDTA (moderate inhibitory level at 5 mM); Rhodothermus marinus [Jorge 2007]
- EGTA (20 mM, 55% residual activity); Beauveria bassiana [Liu 2011]
- esculin; Spodoptera frugiperda, Tenebrio molitor [Silva 2006]
- Fe3+; Lobosphaera sp. [Nakano 1994]
- Fe3+ (31% residual activity at 20 mM); Cicer arietinum [Kord 2013]
- Fe3+ (5 mM, 34% loss of activity); Zunongwangia sp. [Cheng 2016]
- Fe3+ (inhibits the acid trehalase by 50%); Phaseolus vulgaris [Garcia 2005]
- FeCl3 (10 mM, 35% inhibition); Ascaris suum [Dmitryjuk 2003]
- fructose (10 mM, 45% inhibition. Inhibitory effect is abolished by Ca2+); Trichocladium griseum [Cardello 1994]
- gentiobiose (slight inhibition of acid trehalase); [Humicola] grisea var. thermoidea, Mycothermus thermophilus [Lucio-Eterovic 2005a]
- glucono-delta-lactone (linear competitive inhibitor); Tenebrio molitor [Gomez 2013]
- glucose; Frankia sp. [Lopez 1985]
- glucose (the enzyme is regulated by glucose-induced catabolite repression); Candida albicans [Maicas 2016]
- glycerol (2.5%); Saccharomyces cerevisiae [Biswas 1996]
- H2O2 (inhibitory at 5-50 mM); Candida albicans [Pedreno 2007]
- Hg+ (inhibits the acid trehalase by 95%); Phaseolus vulgaris [Garcia 2005]
- Hg2+ (0.1 mM, complete inhibition); Rattus norvegicus [Sasajima 1975]
- Hg2+ (0.11 mM HgCl2. Cl- protects from inactivation by HgCl2); Sus scrofa [Yoneyama 1987]
- Hg2+ (1 mM HgCl2, complete inhibition); Mycothermus thermophilus [Kadowaki 1996a]
- Hg2+ (1 mM, 58% inhibition); Dictyostelium discoideum [Killick 1983]
- Hg2+ (1 mM, complete inhibition); Thermochaetoides thermophila [De Almeida 1999]
- Hg2+ (1 mM, no residual activity, both isoforms); Mycothermus thermophilus [Kadowaki 1996b]
- Hg2+ (10 mM HgCl2, 30% loss of activity); Saccharomyces cerevisiae [Mittenbuehler 1988]
- Hg2+ (2 mM HgCl2, 61.7% inhibition); Rattus norvegicus [Nakano 1977]
- Hg2+ (HgCl2); Blastobotrys adeninivorans [Buettner 1992]
- Hg2+ (the glycoprotein enzyme forms are more susceptible than the nonglycoprotein forms); Oryctolagus cuniculus [Nakano 1985]

Enzyme: EC 3.2.1.28: alpha,alpha-trehalase.

References:
[Mittenbuehler 1988] Mittenbuehler, K.; Holzer, H. Purification and characterization of acid trehalase from the yeast suc2 mutant [published erratum appears in J Biol Chem 1988 Nov 5; 263(31):16512] (1988), J. Biol. Chem., 263, 8537-8543.
[Yoneyama 1987] Yoneyama, Y. Purification and properties of detergent-solubilized pig kidney trehalase (1987), Arch. Biochem. Biophys., 255, 168-175.
[Dellamora-Ortiz 1986] Dellamora-Ortiz, G.M.; Ortiz, C.H.D.; Maia, J.C.C.; Panek, A.D. Partial purification and characterization of the interconvertible forms of trehalase from Saccharomyces cerevisiae (1986), Arch. Biochem. Biophys., 251, 205-214.
[Lopez 1985] Lopez, M.F.; Torrey, J.G. Purification and properties of trehalase in Frankia ArI3 (1985), Arch. Microbiol., 143, 209-215.
[Nakano 1985] Nakano, M.; Sacktor, B. Isolation and characterization of four forms of trehalase from rabbit kidney cortex (1985), J. Biochem., 97, 1329-1335.
[Londesborough 1984] Londesborough, J.; Varimo, K. Characterization of two trehalases in baker's yeast (1984), Biochem. J., 219, 511-518.
[Killick 1983] Killick, K.A. Trehalase from the cellular slime mold Dictyostelium discoideum: purification and characterization of the homogeneous enzyme from myxamoebae (1983), Arch. Biochem. Biophys., 222, 561-573.
[Thevelein 1982] Thevelein, J.M.; den Hollander, J.A.; Shulman, R.C. Changes in the activity and properties of trehalase during early germination of yeast ascospores: correlation with trehalose breakdown as studied by in vivo 13C NMR (1982), Proc. Natl. Acad. Sci. USA, 79, 3503-3507.
[Terra 1978] Terra, W.R.; Ferreira, C.; De Bianchi, A.G. Physical properties and Tris inhibition of an insect trehalase and a thermodynamic approach to the nature of its active site (1978), Biochim. Biophys. Acta, 524, 131-141.
[Nakano 1977] Nakano, M.; Sumi, Y.; Miyakawa, M. Purification and properties of trehalase from rat intestinal mucosal cells (1977), J. Biochem., 81, 1041-1049.
[Sasajima 1975] Sasajima, K.; Kawachi, T.; Sato, S.; Sugimura, T. Purification and properties of alpha,alpha-trehalase from the mucosa of rat small intestine (1975), Biochim. Biophys. Acta, 403, 139-146.
[Van Solingen 1975] Van Solingen, P.; van der Plaat, J.B. Partial purification of the protein system controlling the breakdown of trehalose in baker's yeast (1975), Biochem. Biophys. Res. Commun., 62, 553-560.
[Kadowaki 1996a] Kadowaki, M.K.; de Lourdes Polizeli, M.; Terenzi, H.F.; Jorge, J.A. Characterization of trehalase activities from the thermophilic fungus Scytalidium thermophilum (1996), Biochim. Biophys. Acta, 1291, 199-205.
[Biswas 1996] Biswas, N.; Ghosh, A.K. Characterization of an acid trehalase of Saccharomyces cerevisiae present in trehalase-sucrase aggregate (1996), Biochim. Biophys. Acta, 1290, 95-100.
[Temesvari 1997] Temesvari, L.A.; Cotter, D.A. Trehalase of Dictyostelium discoideum: inhibition by amino-containing analogs of trehalose and affinity purification (1997), Biochimie, 79, 229-239.
[Mansure 1992] Mansure, J.J.; Silva, J.T.; Panek, A.D. Characterization of trehalase in Rhodotorula rubra (1992), Biochem. Int., 28, 693-700.
[Buettner 1992] Buettner, R.; Birnbaum, D. Purification and characterization of trehalase from the yeast Arxula adeninivorans (1992), Zentralbl. Mikrobiol., 147, 291-296.
[Sasai-Takedatsu 1996] Sasai-Takedatsu, M.; Taketani, S.; Nagata, N.; Furukawa, T.; Tokunaga, R.; Kojima, T.; Kobayashi, Y. Human trehalase: characterization, localization, and its increase in urine by renal proximal tubular damage (1996), Nephron, 73, 179-185.
[Repoila 1991] Repoila, F.; Gutierrez, C. Osmotic induction of the periplasmic trehalase in Escherichia coli K12: characterization of the treA gene promoter (1991), Mol. Microbiol., 5, 747-755.
[Mittenbuehler 1991] Mittenbuehler, K.; Holzer, H. Characterization of different forms of yeast acid trehalase in the secretory pathway (1991), Arch. Microbiol., 155, 217-220.
[Alizadeh 1996] Alizadeh, P.; Klionsky, D.J. Purification and biochemical characterization of the ATH1 gene product vacuolar acid trehalase, from Saccharomyces cerevisiae (1996), FEBS Lett., 391, 273-278.
[Zimmermann 1990] Zimmermann, A.L.S.; Terenzi, H.F.; Jorge, J.A. Purification and properties of an extracellular conidial trehalase from Humicola grisea var. thermoidea (1990), Biochim. Biophys. Acta, 1036, 41-46.
[De Almeida 1999] De Almeida, E.M.; de Lourdes Polizeli, M.; Terenzi, H.F.; Jorge, J.A. Biochemical characterization of a Ca2+-dependent acid trehalase activity from the thermophilic fungus Chaetomium thermophilum var. coprophilum (1999), FEMS Microbiol. Lett., 171, 11-15.
[Horlacher 1996] Horlacher, R.; Uhland, K.; Klein, W.; Ehrmann, M.; Boos, W. Characterization of a cytoplasmic trehalase of Escherichia coli (1996), J. Bacteriol., 178, 6250-6257.
[Nakano 1994] Nakano, H.; Moriwaki, M.; Washino, T.; Kino, T.; Yoshizumi, H.; Kitahara, S. Purification and some properties of a trehalase from a green alga, Lobosphaera sp. (1994), Biosci. Biotechnol. Biochem., 58, 1430-1434.
[Herzog 1990] Herzog, R.M.; Galinski, E.A.; Trueper, H.G. Degradation of the compatible solute trehalose in Ectothiorhodospira halochloris: isolation and characterization of trehalase (1990), Arch. Microbiol., 153, 600-606.
[Franco 2003] Franco, A.; Soto, T.; Vicente-Soler, J.; Paredes, V.; Madrid, M.; Gacto, M.; Cansado, J. A role for calcium in the regulation of neutral trehalase activity in the fission yeast Schizosaccharomyces pombe (2003), Biochem. J., 376, 209-217.
[Dmitryjuk 2003] Dmitryjuk, M.; Zoltowska, K. Purification and characterization of acid trehalase from muscle of Ascaris suum (Nematoda) (2003), Comp. Biochem. Physiol. B, 136, 61-69.
[Yarar 2000] Yarar, S.; Hamamci, H.; Bakir, U. Partial purification and characterization of neutral trehalase from commercial bakers' yeast, Saccharomyces cerevisiae (2000), J. Food Biochem., 24, 443-451.
[Wolska-Mitaszko 2005] Wolska-Mitaszko, B.; Molestak, E.; Malek, W. Properties of trehalase from different organs of alfalfa, Medicago sativa (2005), Acta Physiol. Plant., 27, 53-60.
[Lucio-Eterovic 2005a] Lucio-Eterovic, A.K.B.; Jorge, J.A.; Polizeli, M.de L.T.M.; Terenzi, H.F. Biochemical characterisation of the trehalase of thermophilic fungi: an enzyme with mixed properties of neutral and acid trehalase (2005), Biochim. Biophys. Acta, 1723, 201-207.
[Silva 2006] Silva, M.C.P.; Terra, W.R.; Ferreira, C. Absorption of toxic beta-glucosides produced by plants and their effects on tissue trehalase from insects (2006), Comp. Biochem. Physiol. B, 143, 367-373.
[Dmitryjuk 2005] Dmitryjuk, M.; Zoltowska, K.; Lopienska-Biernat, E. The properties of trehalose hydrolyzing enzymes from tissues extracts of Ascaris suum (Nematoda) (2005), Helminthologia, 42, 15-20.
[Silva 2004] Silva, M.C.P.; Terra, W.R.; Ferreira, C. The role of carboxyl, guanidine and imidazole groups in catalysis by a midgut trehalase purified from an insect larvae (2004), Insect Biochem. Mol. Biol., 34, 1089-1099.
[Pedreno 2004] Pedreno, Y.; Maicas, S.; Arguelles, J.C.; Sentandreu, R.; Valentin, E. The ATC1 gene encodes a cell wall-linked acid trehalase required for growth on trehalose in Candida albicans (2004), J. Biol. Chem., 279, 40852-40860.
[Garcia 2005] Garcia, N.A.T.; Iribarne, C.; Lopez, M.; Herrera-Cervera, J.A.; Lluch, C. Physiological implications of trehalase from Phaseolus vulgaris root nodules: partial purification and characterization (2005), Plant Physiol. Biochem., 43, 355-361.
[Gibson 2007] Gibson, R.P.; Gloster, T.M.; Roberts, S.; Warren, R.A.; Storch de Gracia, I.; Garcia, A.; Chiara, J.L.; Davies, G.J. Molecular basis for trehalase inhibition revealed by the structure of trehalase in complex with potent inhibitors (2007), Angew. Chem., 46, 4115-4119.
[Jules 2008] Jules, M.; Beltran, G.; Francois, J.; Parrou, J.L. New insights into trehalose metabolism by Saccharomyces cerevisiae: NTH2 encodes a functional cytosolic trehalase, and deletion of TPS1 reveals Ath1p-dependent trehalose mobilization (2008), Appl. Environ. Microbiol., 74, 605-614.
[Lee 2007] Lee, J.H.; Saito, S.; Mori, H.; Nishimoto, M.; Okuyama, M.; Kim, D.; Wongchawalit, J.; Kimura, A.; Chiba, S. Molecular cloning of cDNA for trehalase from the European honeybee, Apis mellifera L., and its heterologous expression in Pichia pastoris (2007), Biosci. Biotechnol. Biochem., 71, 2256-2265.
[Basu 2008] Basu, A.; Chaudhuri, P.; Malakar, D.; Ghosh, A.K. Co-purification of glucanase with acid trehalase-invertase aggregate in Saccharomyces cerevisiae (2008), Biotechnol. Lett., 30, 299-304.
[Jorge 2007] Jorge, C.D.; Sampaio, M.M.; Hreggvidsson, G.O.; Kristjanson, J.K.; Santos, H. A highly thermostable trehalase from the thermophilic bacterium Rhodothermus marinus (2007), Extremophiles, 11, 115-122.
[Carroll 2007] Carroll, J.D.; Pastuszak, I.; Edavana, V.K.; Pan, Y.T.; Elbein, A.D. A novel trehalase from Mycobacterium smegmatis - purification, properties, requirements (2007), FEBS J., 274, 1701-1714.
[Frison 2007] Frison, M.; Parrou, J.L.; Guillaumot, D.; Masquelier, D.; Francois, J.; Chaumont, F.; Batoko, H. The Arabidopsis thaliana trehalase is a plasma membrane-bound enzyme with extracellular activity (2007), FEBS Lett., 581, 4010-4016.
[Panni 2008] Panni, S.; Landgraf, C.; Volkmer-Engert, R.; Cesareni, G.; Castagnoli, L. Role of 14-3-3 proteins in the regulation of neutral trehalase in the yeast Saccharomyces cerevisiae (2008), FEMS Yeast Res., 8, 53-63.
[Jorge 2008] Jorge, C.D.; Fonseca, L.L.; Boos, W.; Santos, H. Role of periplasmic trehalase in uptake of trehalose by the thermophilic bacterium Rhodothermus marinus (2008), J. Bacteriol., 190, 1871-1878.
[Zhao 2006] Zhao, H.; Charnley, A.K.; Wang, Z.; Yin, Y.; Li, Z.; Li, Y.; Cao, Y.; Peng, G.; Xia, Y. Identification of an extracellular acid trehalase and its gene involved in fungal pathogenesis of Metarhizium anisopliae (2006), J. Biochem., 140, 319-327.
[Huang 2006] Huang, J.; Furusawa, T.; Sadakane, K.; Sugimura, Y. Purification and properties of two types of soluble trehalases from embryonic larvae of the silkworm, Bombyx mori (2006), J. Insect Biotechnol. Sericol., 75, 1-8.
[Vicente-Soler 2007] Vicente-Soler, J.; Soto, T.; Madrid, M.; Nunez, A.; Cansado, J.; Gacto, M. Solubilization and characterization of a cell wall-bound trehalase from ascospores of the fission yeast Schizosaccharomyces pombe (2007), Microbiol. Res., 164, 304-311.
[Pedreno 2007] Pedreno, Y.; Gonzalez-Parraga, P.; Martinez-Esparza, M.; Sentandreu, R.; Valentin, E.; Argueelles, J.C. Disruption of the Candida albicans ATC1 gene encoding a cell-linked acid trehalase decreases hypha formation and infectivity without affecting resistance to oxidative stress (2007), Microbiology, 153, 1372-1381.
[Wolska-Mitaszko 2007] Wolska-Mitaszko, B.; Jaroszuk-Scisei, J.; Pszeniczna, K. Isoforms of trehalase and invertase of Fusarium oxysporum (2007), Mycol. Res., 111, 456-465.
[Ocon 2007] Ocon, A.; Hampp, R.; Requena, N. Trehalose turnover during abiotic stress in arbuscular mycorrhizal fungi (2007), New Phytol., 174, 879-891.
[Liu 2007] Liu, Y.; Wang, Z.; Yin, Y.; Cao, Y.; Zhao, H.; Xia, Y. Expression, purification, and characterization of recombinant Metarhizium anisopliae acid trehalase in Pichia pastoris (2007), Protein Expr. Purif., 54, 66-72.
[Sanchez-Fresneda 2009] Sanchez-Fresneda, R.; Gonzalez-Parraga, P.; Esteban, O.; Laforet, L.; Valentin, E.; Argueelles, J.C. On the biochemical classification of yeast trehalases: Candida albicans contains two enzymes with mixed features of neutral and acid trehalase activities (2009), Biochem. Biophys. Res. Commun., 383, 98-102.
[de Almeida 2009] de Almeida, F.M.; Bonini, B.M.; Beton, D.; Jorge, J.A.; Terenzi, H.F.; da Silva, A.M. Heterologous expression in Escherichia coli of Neurospora crassa neutral trehalase as an active enzyme (2009), Protein Expr. Purif., 65, 185-189.
[Yoshida 2009] Yoshida, T.; Sakamoto, T. Water-stress induced trehalose accumulation and control of trehalase in the cyanobacterium Nostoc punctiforme IAM M-15 (2009), J. Gen. Appl. Microbiol., 55, 135-145.
[Cardona 2010] Cardona, F.; Goti, A.; Parmeggiani, C.; Parenti, P.; Forcella, M.; Fusi, P.; Cipolla, L.; Roberts, S.M.; Davies, G.J.; Gloster, T.M. Casuarine-6-O-alpha-D-glucoside and its analogues are tight binding inhibitors of insect and bacterial trehalases (2010), Chem. Commun. (Camb. ), 46, 2629-2631.
[Forcella 2010] Forcella, M.; Cardona, F.; Goti, A.; Parmeggiani, C.; Cipolla, L.; Gregori, M.; Schirone, R.; Fusi, P.; Parenti, P. A membrane-bound trehalase from Chironomus riparius larvae: purification and sensitivity to inhibition (2010), Glycobiology, 20, 1186-1195.
[Liu 2011] Liu, Q.; Ying, S.H.; Feng, M.G. Characterization of Beauveria bassiana neutral trehalase (BbNTH1) and recognition of crucial stress-responsive elements to control its expression in response to multiple stresses (2011), Microbiol. Res., 166, 282-293.
[Lahiri 2012] Lahiri, S.; Basu, A.; Sengupta, S.; Banerjee, S.; Dutta, T.; Soren, D.; Chattopadhyay, K.; Ghosh, A.K. Purification and characterization of a trehalase-invertase enzyme with dual activity from Candida utilis (2012), Arch. Biochem. Biophys., 522, 90-99.
[Cipolla 2014] Cipolla, L.; Sgambato, A.; Forcella, M.; Fusi, P.; Parenti, P.; Cardona, F.; Bini, D. N-Bridged 1-deoxynojirimycin dimers as selective insect trehalase inhibitors (2014), Carbohydr. Res., 389, 46-49.
[Gomez 2013] Gomez, A.; Cardoso, C.; Genta, F.A.; Terra, W.R.; Ferreira, C. Active site characterization and molecular cloning of Tenebrio molitor midgut trehalase and comments on their insect homologs (2013), Insect Biochem. Mol. Biol., 43, 768-780.
[Kord 2013] Kord, M.; Youssef, E.; Ahmed, H.; Qaid, E. Purification and characterization of trehalase from seeds of chickpea (Cicer arietinum L.) (2013), Turk. J. Biol., 37, 661-669.
[Cardello 1994] Cardello, L.; Terenzi, H. F.; Jorge, J. A. A cytosolic trehalase from the thermophilic fungus Humicola grisea var. thermoidea (1994), Microbiology, 140, 1671-1677.
[Kadowaki 1996b] Kadowaki, M.K.; Polizeli, M.L.; Terenzi, H.F.; Jorge, J.A. Characterization of trehalase activities from the thermophilic fungus Scytalidium thermophilum (1996), Biochim. Biophys. Acta, 1291, 199-205 .
[Lucio-Eterovic 2005b] Lucio-Eterovic, A.K.; Jorge, J.A.; Polizeli, M.d.e. .L.; Terenzi, H.F. Biochemical characterisation of the trehalase of thermophilic fungi an enzyme with mixed properties of neutral and acid trehalase (2005), Biochim. Biophys. Acta, 1723, 201-207 .
[Maicas 2016] Maicas, S.; Guirao-Abad, J.; Argüelles, J. Yeast trehalases Two enzymes, one catalytic mission (2016), Biochim. Biophys. Acta, 1860, 2249-2254 .
[Cheng 2016] Cheng, Q.; Gao, H.; Hu, N. A trehalase from Zunongwangia sp. characterization and improving catalytic efficiency by directed evolution (2016), BMC Biotechnol., 16, 9 .
[Ai 2018a] Ai, D.; Cheng, S.; Chang, H.; Yang, T.; Wang, G.; Yu, C. Gene cloning, prokaryotic expression, and biochemical characterization of a soluble trehalase in Helicoverpa armigera Huebner (Lepidoptera Noctuidae) (2018), J. Insect Sci., 18, 22.
[Ai 2018b] Ai, D.; Cheng, S.; Chang, H.; Yang, T.; Wang, G.; Yu, C. Gene cloning, prokaryotic expression, and biochemical characterization of a soluble trehalase in Helicoverpa armigera Huebner (Lepidoptera Noctuidae) (2018), J. Insect Sci., 18, 22 .
[Sakaguchi 2020] Sakaguchi, M. Diverse and common features of trehalases and their contributions to microbial trehalose metabolism (2020), Appl. Microbiol. Biotechnol., 104, 1837-1847.
[Van Ende 2021] Van Ende, M.; Timmermans, B.; Vanreppelen, G.; Siscar-Lewin, S.; Fischer, D.; Wijnants, S.; Romero, C.L.; Yazdani, S.; Rogiers, O.; Demuyser, L.; Van Zeebroeck, G.; Cen, Y.; Kuchler, K.; Brunke, S.; Van Dijck, P. The involvement of the Candida glabrata trehalase enzymes in stress resistance and gut colonization (2021), Virulence, 12, 329-345.